Relations of Homo sapiens LRRC27 in Comparative Toxicogenomics Database, through Pathway Commons
Pathway Commons computed the links between genes from records about chemicals. Many just mean that two genes share a chemical or a treatment in the cited papers.

LRRC27 has its state changed by ABCB1 [PMID 25728017, 28903495]; ALAD [PMID 16341691, 19515364, 20510440, 28903495, 30025905, 30081045]; ALDH2 [PMID 28212632, 28903495]; BACH1 [PMID 28903495, 36096218]; GCLM [PMID 25728017, 28903495]; GSTT1 [PMID 25728017, 28903495]; HECTD4 [PMID 28212632, 28903495]; MT2A [PMID 22005883, 28903495]; MYL2 [PMID 28212632, 28903495]; SLC11A2 [PMID 25483413, 28903495]; SLC4A7 [PMID 17687451, 28903495]; STIM1 [PMID 24953315, 28903495]; TRPC1 [PMID 24953315, 28903495]; VDR [PMID 19515364, 20692022, 23433214, 28903495].
LRRC27 is affected by (S)-naringenin [PMID 27838343]; 17beta-estradiol [PMID 22574217]; CGP 52608 [PMID 28238834]; aflatoxin B1 [PMID 27153756, 30157460]; all-trans-retinoic acid [PMID 33167477]; aristolochic acid A [PMID 33212167]; benzo[a]pyrene [PMID 27901495]; bisphenol A [PMID 31601247]; cisplatin [PMID 27392435]; fulvestrant [PMID 31601247]; hydroquinone [PMID 31256213]; lead(0) [PMID 28903495]; pesticide [PMID 30248838]; sunitinib [PMID 31533062]; tert-butyl hydroperoxide [PMID 29432895]; urethane [PMID 28818685]; valproic acid [PMID 23179753, 29154799].
LRRC27 is in a complex with RORA.